TRIM63 (Homo sapiens): relations recorded in Comparative Toxicogenomics Database

TRIM63 is affected by (+)-catechin [PMID 24763279]; 17beta-estradiol [PMID 31614463]; BKM120 [PMID 36139627]; MeIQx [PMID 20816883]; O-methyleugenol [PMID 32234424]; aflatoxin B1 [PMID 32234424]; benzo[a]pyrene [PMID 27901495]; bisphenol A [PMID 31601247]; doxorubicin [PMID 29803840]; fulvestrant [PMID 31601247]; polychlorobiphenyl [PMID 21334430]; sotorasib [PMID 36139627]; trametinib [PMID 36139627]; triclosan [PMID 30510588]; valproic acid [PMID 23527032, 29154799].